MNXR207313: reaction in the MetaNetX namespace

Reaction: hydrogencarbonate (MNXM1094693) [side 1] + S-Glutathionyl-Ethacrynic-Acid (MNXM1372797) [side 1] + (R)-noradrenaline (MNXM31869) [side 2] = hydrogencarbonate (MNXM1094693) [side 2] + S-Glutathionyl-Ethacrynic-Acid (MNXM1372797) [side 2] + (R)-noradrenaline (MNXM31869) [side 1]
Mass and charge balanced. Transport between compartments.
Compounds:
- hydrogencarbonate (MNXM1094693; chebi:17544), CHO3, charge -1, SMILES [H]OC(=O)[O-]
- S-Glutathionyl-Ethacrynic-Acid (MNXM1372797; vmhM:HC02201), C23H25Cl2N3O9S, charge -1, SMILES C=C(CC)C(=O)C1=C(Cl)C(Cl)=C(OCC(=O)SC[C@H](N=C([O-])CCC(N)C([O])=O)C(O)=NCC(=O)O)C=C1
- (R)-noradrenaline (MNXM31869; chebi:72587), C8H12NO3, charge 1, SMILES [NH3+]C[C@H](O)C1=CC=C(O)C(O)=C1

The same reaction in each source database:
- VMH r2487: Bicarbonate [extracellular] + Norepinephrine [cytosol] + S-Glutathionyl-Ethacrynic-Acid [extracellular] => Bicarbonate [cytosol] + Norepinephrine [extracellular] + S-Glutathionyl-Ethacrynic-Acid [cytosol]
